allyl isothiocyanate
Homo sapiens, Comparative Toxicogenomics Database, MeSH C004471

Allyl isothiocyanate results in decreased expression of protein:
- GRB2, PLAU, RHOA, SNAI1, SOS1, VIM (PMID 37318315)

Allyl isothiocyanate results in decreased phosphorylation of protein:
- AKT1, BRAF, MAPK1, MAPK3 (PMID 37318315)

Allyl isothiocyanate results in increased expression of mRNA:
- CDKN1A, GADD45A, NDRG1 (PMID 17937621)
- MUC5AC (PMID 31944254)

Allyl isothiocyanate results in decreased activity of protein:
- GSR, TXNRD1 (PMID 17937621)
- CYP3A4 (PMID 25069801)

Allyl isothiocyanate results in increased activity of protein:
- TRPM8, TRPV1 (PMID 29054683)
- TRPA1 (PMID 22935519)

Allyl isothiocyanate results in increased phosphorylation of protein:
- MAPK1, MAPK3 (PMID 23219522)

Allyl isothiocyanate results in decreased cleavage of protein:
- CASP3 (PMID 23219522)

Interactions in context:
- BDKRB2 protein promotes the reaction [allyl isothiocyanate results in increased activity of TRPA1 protein] (PMID 17571167)
- AG 1879 inhibits the reaction [allyl isothiocyanate results in decreased cleavage of CASP3 protein] (PMID 23219522)
- Ruthenium Red inhibits the reaction [allyl isothiocyanate results in decreased cleavage of CASP3 protein] (PMID 23219522)
- allyl isothiocyanate inhibits the reaction [6-(4-chlorophenyl)imidazo(2,1-b)(1,3)thiazole-5-carbaldehyde O-(3,4-dichlorobenzyl)oxime results in increased activity of CYP2B6 protein] (PMID 25069801)
- allyl isothiocyanate inhibits the reaction [6-(4-chlorophenyl)imidazo(2,1-b)(1,3)thiazole-5-carbaldehyde O-(3,4-dichlorobenzyl)oxime results in increased expression of CYP2B6 mRNA] (PMID 25069801)
- allyl isothiocyanate inhibits the reaction [6-(4-chlorophenyl)imidazo(2,1-b)(1,3)thiazole-5-carbaldehyde O-(3,4-dichlorobenzyl)oxime results in increased expression of CYP2B6 protein] (PMID 25069801)
- allyl isothiocyanate inhibits the reaction [NR1I3 protein promotes the reaction [6-(4-chlorophenyl)imidazo(2,1-b)(1,3)thiazole-5-carbaldehyde O-(3,4-dichlorobenzyl)oxime results in increased expression of CYP2B6 mRNA]] (PMID 25069801)
- allyl isothiocyanate inhibits the reaction [6-(4-chlorophenyl)imidazo(2,1-b)(1,3)thiazole-5-carbaldehyde O-(3,4-dichlorobenzyl)oxime results in increased expression of CYP3A4 mRNA] (PMID 25069801)
- allyl isothiocyanate inhibits the reaction [[HNF4A protein co-treated with Rifampin] results in increased expression of CYP3A4 mRNA] (PMID 25069801)
- allyl isothiocyanate inhibits the reaction [NR1I2 protein promotes the reaction [[HNF4A protein co-treated with Rifampin] results in increased expression of CYP3A4 mRNA]] (PMID 25069801)
- allyl isothiocyanate inhibits the reaction [NR1I2 protein promotes the reaction [Nifedipine results in increased expression of CYP3A4 mRNA]] (PMID 25069801)
- allyl isothiocyanate inhibits the reaction [NR1I2 protein promotes the reaction [[PPARGC1A protein co-treated with Rifampin] results in increased expression of CYP3A4 mRNA]] (PMID 25069801)
- allyl isothiocyanate inhibits the reaction [NR1I2 protein promotes the reaction [Rifampin results in increased expression of CYP3A4 mRNA]] (PMID 25069801)
- allyl isothiocyanate inhibits the reaction [NR1I2 protein promotes the reaction [[RXRA protein co-treated with Rifampin] results in increased expression of CYP3A4 mRNA]] (PMID 25069801)
- allyl isothiocyanate inhibits the reaction [NR1I2 protein promotes the reaction [SR 12813 results in increased expression of CYP3A4 mRNA]] (PMID 25069801)
- allyl isothiocyanate inhibits the reaction [NR1I2 protein promotes the reaction [[SRC protein co-treated with Rifampin] results in increased expression of CYP3A4 mRNA]] (PMID 25069801)
- allyl isothiocyanate inhibits the reaction [NR1I3 protein promotes the reaction [6-(4-chlorophenyl)imidazo(2,1-b)(1,3)thiazole-5-carbaldehyde O-(3,4-dichlorobenzyl)oxime results in increased expression of CYP3A4 mRNA]] (PMID 25069801)
- allyl isothiocyanate inhibits the reaction [[PPARGC1A protein co-treated with Rifampin] results in increased expression of CYP3A4 mRNA] (PMID 25069801)
- allyl isothiocyanate inhibits the reaction [Rifampin results in increased activity of CYP3A4 protein] (PMID 25069801)
- allyl isothiocyanate inhibits the reaction [Rifampin results in increased expression of CYP3A4 mRNA] (PMID 25069801)
- allyl isothiocyanate inhibits the reaction [Rifampin results in increased expression of CYP3A4 protein] (PMID 25069801)
- allyl isothiocyanate inhibits the reaction [[RXRA protein co-treated with Rifampin] results in increased expression of CYP3A4 mRNA] (PMID 25069801)
- allyl isothiocyanate inhibits the reaction [SR 12813 results in increased expression of CYP3A4 mRNA] (PMID 25069801)
- allyl isothiocyanate inhibits the reaction [[SRC protein co-treated with Rifampin] results in increased expression of CYP3A4 mRNA] (PMID 25069801)
- edelfosine inhibits the reaction [F2RL1 protein promotes the reaction [allyl isothiocyanate results in increased activity of TRPA1 protein]] (PMID 17571167)
- F2RL1 protein promotes the reaction [allyl isothiocyanate results in increased activity of TRPA1 protein] (PMID 17571167)
- Phosphatidylinositol 4,5-Diphosphate inhibits the reaction [F2RL1 protein promotes the reaction [allyl isothiocyanate results in increased activity of TRPA1 protein]] (PMID 17571167)
- GSTM1 protein affects the metabolism of allyl isothiocyanate (PMID 7826396)
- GSTP1 protein affects the metabolism of allyl isothiocyanate (PMID 7826396)
- AG 1879 inhibits the reaction [allyl isothiocyanate results in increased phosphorylation of MAPK1 protein] (PMID 23219522)
- [allyl isothiocyanate co-treated with TRPA1 protein] results in increased phosphorylation of MAPK1 protein (PMID 23994502)
- Ruthenium Red inhibits the reaction [[allyl isothiocyanate co-treated with TRPA1 protein] results in increased phosphorylation of MAPK1 protein] (PMID 23994502)
- Ruthenium Red inhibits the reaction [allyl isothiocyanate results in increased phosphorylation of MAPK1 protein] (PMID 23219522)
- AG 1879 inhibits the reaction [allyl isothiocyanate results in increased phosphorylation of MAPK3 protein] (PMID 23219522)
- [allyl isothiocyanate co-treated with TRPA1 protein] results in increased phosphorylation of MAPK3 protein (PMID 23994502)
- Ruthenium Red inhibits the reaction [[allyl isothiocyanate co-treated with TRPA1 protein] results in increased phosphorylation of MAPK3 protein] (PMID 23994502)
- Ruthenium Red inhibits the reaction [allyl isothiocyanate results in increased phosphorylation of MAPK3 protein] (PMID 23219522)
- allyl isothiocyanate results in decreased expression of and results in decreased activity of MMP2 protein (PMID 37318315)
- allyl isothiocyanate results in decreased expression of and results in decreased activity of MMP9 protein (PMID 37318315)
- allyl isothiocyanate results in decreased expression of and results in decreased phosphorylation of PDPK1 protein (PMID 37318315)
- allyl isothiocyanate results in increased expression of and results in increased phosphorylation of PTEN protein (PMID 37318315)
- 2-(1,3-dimethyl-2,6-dioxo-1,2,3,6-tetrahydro-7H-purin-7-yl)-N-(4-isopropylphenyl)acetamide inhibits the reaction [allyl isothiocyanate results in increased activity of TRPA1 protein] (PMID 30636360)
- Acetylcysteine inhibits the reaction [[allyl isothiocyanate results in increased activity of TRPA1 protein] which results in increased uptake of Calcium] (PMID 27738742)
- [allyl isothiocyanate results in increased activity of TRPA1 protein] which results in increased uptake of Calcium (PMID 27738742)
- TRPA1 mRNA affects the reaction [allyl isothiocyanate results in increased secretion of Serotonin] (PMID 19507004)
- TRPA1 mRNA affects the reaction [allyl isothiocyanate results in increased uptake of Calcium] (PMID 19507004)
- TRPA1 mRNA affects the susceptibility to allyl isothiocyanate (PMID 19507004)
- TRPA1 protein polymorphism affects the susceptibility to allyl isothiocyanate (PMID 26039217)

Effects on cell and tissue processes:
- allyl isothiocyanate results in decreased cell chemotaxis, in Stomach, Cell Line, Tumor (PMID 37318315)
- allyl isothiocyanate inhibits the reaction [[Acetaminophen co-treated with Rifampin] results in decreased cell population proliferation], in Hepatocytes, Cell Line (PMID 25069801)
- allyl isothiocyanate inhibits the reaction [[Amiodarone co-treated with Rifampin] results in decreased cell population proliferation], in Hepatocytes, Cell Line (PMID 25069801)
- allyl isothiocyanate results in decreased cellular metabolic process, in Stomach, Cell Line, Tumor (PMID 37318315)
- [allyl isothiocyanate co-treated with Ascorbic Acid] inhibits the reaction [dibutylnitrosamine results in increased cellular response to DNA damage stimulus], in Hep G2 Cells (PMID 17582584)
- [allyl isothiocyanate co-treated with Ascorbic Acid] inhibits the reaction [N-nitrosopiperidine results in increased cellular response to DNA damage stimulus], in Hep G2 Cells (PMID 17582584)
- allyl isothiocyanate affects glutathione metabolic process, in Lymphoid Progenitor Cells, Cell Line (PMID 26066520)
- [allyl isothiocyanate affects glutathione metabolic process] which results in decreased abundance of Glutathione, in Lymphoid Progenitor Cells, Cell Line (PMID 26066520)
- A 967079 inhibits the reaction [allyl isothiocyanate results in increased positive regulation of cytosolic calcium ion concentration], in HEK293 Cells (PMID 28919489)
- A 967079 inhibits the reaction [allyl isothiocyanate results in increased positive regulation of cytosolic calcium ion concentration], in Lung, Cell Line, Tumor (PMID 28919489)
- [allyl isothiocyanate results in increased activity of TRPA1 protein] which results in increased positive regulation of cytosolic calcium ion concentration, in HEK293 Cells (PMID 29054683)
- [allyl isothiocyanate results in increased activity of TRPM8 protein] which results in increased positive regulation of cytosolic calcium ion concentration, in HEK293 Cells (PMID 29054683)
- [allyl isothiocyanate results in increased activity of TRPV1 protein] which results in increased positive regulation of cytosolic calcium ion concentration, in HEK293 Cells (PMID 29054683)
- allyl isothiocyanate results in increased positive regulation of cytosolic calcium ion concentration, in HEK293 Cells (PMID 28919489, 29054683)
- allyl isothiocyanate results in increased positive regulation of cytosolic calcium ion concentration, in Lung, Cell Line, Tumor (PMID 28919489)
- allyl isothiocyanate results in decreased positive regulation of G2/M transition of mitotic cell cycle, in Lymphoid Progenitor Cells, Cell Line (PMID 26066520)
- allyl isothiocyanate results in increased positive regulation of monoatomic ion transmembrane transport, in HEK293 Cells (PMID 30636360)
- safranal inhibits the reaction [allyl isothiocyanate results in increased positive regulation of monoatomic ion transmembrane transport], in HEK293 Cells (PMID 30636360)
- allyl isothiocyanate results in increased positive regulation of necrotic cell death, in Lymphoid Progenitor Cells, Cell Line (PMID 26066520)
- allyl isothiocyanate results in increased positive regulation of reactive oxygen species biosynthetic process, in Lymphoid Progenitor Cells, Cell Line (PMID 26066520)
- 2-(1,3-dimethyl-2,6-dioxo-1,2,3,6-tetrahydro-7H-purin-7-yl)-N-(4-isopropylphenyl)acetamide inhibits the reaction [allyl isothiocyanate results in increased positive regulation of release of sequestered calcium ion into cytosol], in HEK293 Cells (PMID 30636360)
- 2-(1,3-dimethyl-2,6-dioxo-1,2,3,6-tetrahydro-7H-purin-7-yl)-N-(4-isopropylphenyl)acetamide inhibits the reaction [allyl isothiocyanate results in increased positive regulation of release of sequestered calcium ion into cytosol], in Lung, Fibroblasts (PMID 30636360)
- allyl isothiocyanate results in increased positive regulation of release of sequestered calcium ion into cytosol, in HEK293 Cells (PMID 30636360)
- allyl isothiocyanate results in increased positive regulation of release of sequestered calcium ion into cytosol, in Lung, Fibroblasts (PMID 30636360)
- TRPA1 promotes the reaction [allyl isothiocyanate results in increased positive regulation of release of sequestered calcium ion into cytosol], in HEK293 Cells (PMID 30636360)
- allyl isothiocyanate affects regulation of calcium ion transport, in Lung, Cell Line, Tumor (PMID 23994502)
- Ruthenium Red inhibits the reaction [allyl isothiocyanate affects regulation of calcium ion transport], in Lung, Cell Line, Tumor (PMID 23994502)
- allyl isothiocyanate results in decreased wound healing, spreading of cells, in Stomach, Cell Line, Tumor (PMID 37318315)
